MNXR163470: reaction in the MetaNetX namespace

Reaction: (10bS,4aR)-noroxomaritidine = Elwesine
Not balanced or not checked.
Compounds:
- (10bS,4aR)-noroxomaritidine (MNXM162596; chebi:133996), C16H18NO3, charge 1, SMILES COC1=C(O)C=C2C[NH+]3CC[C@]4(C=CC(=O)C[C@@H]34)C2=C1
- Elwesine (MNXM167681; keggC:C21637), C16H21NO3, charge 0, SMILES COC1=CC2=C(C=C1O)CN1CC[C@]23CC[C@H](O)C[C@@H]13

The same reaction in each source database:
- KEGG R11756: (4aR,10bS)-Noroxomaritidine <=> Elwesine
